Pathway: 1-deoxy-D-xylulose 5-phosphate biosynthesis
Organism: Bordetella avium (strain 197N)

Class: Metabolic intermediate biosynthesis

Sub-pathway: 1-deoxy-D-xylulose 5-phosphate from D-glyceraldehyde 3-phosphate and pyruvate
Step 1 of 1: 1-deoxy-D-xylulose-5-phosphate synthase, gene dxs (BAV2177), UniProt Q2KZ15, EC 2.2.1.7
  D-glyceraldehyde 3-phosphate + pyruvate + H(+) = 1-deoxy-D-xylulose 5-phosphate + CO2 [RHEA:12605]
  Cofactors: Mg(2+), thiamine diphosphate
  Function: Catalyzes the acyloin condensation reaction between C atoms 2 and 3 of pyruvate and glyceraldehyde 3-phosphate to yield 1-deoxy-D-xylulose-5-phosphate (DXP).
  Evidence for the pathway: by sequence model
